An enzyme

[Reaction]
  L-alanine + H2O + NAD+ = pyruvate + NH3 + NADH + H+

[Reactions in KEGG]
  alpha-Amino acid + H2O + NAD+ <=> 2-Oxo acid + Ammonia + NADH + H+ (R00145)
  alpha-Amino acid + H2O + NADP+ <=> 2-Oxo acid + Ammonia + NADPH + H+ (R00146)
  Glycine + H2O + NAD+ <=> Glyoxylate + Ammonia + NADH + H+ (R00365)
  L-Alanine + NAD+ + H2O <=> Pyruvate + Ammonia + NADH + H+ (R00396)

[Substrates]
  L-alanine; H2O; NAD+

[Products]
  pyruvate; NH3; NADH; H+

[Pathways]
  Alanine, aspartate and glutamate metabolism (map00250)
  Taurine and hypotaurine metabolism (map00430)
  Metabolic pathways (map01100)

Name of this enzyme: alanine dehydrogenase
EC 1.4.1.1
Class: Oxidoreductases > Acting on the CH-NH2 group of donors > With NAD+ or NADP+ as acceptor
Systematic name: L-alanine:NAD+ oxidoreductase (deaminating)
Also called: AlaDH; L-alanine dehydrogenase; NAD+-linked alanine dehydrogenase; alpha-alanine dehydrogenase; NAD+-dependent alanine dehydrogenase; alanine oxidoreductase; NADH-dependent alanine dehydrogenase

[Orthologs]
  alanine dehydrogenase (ald, K00259)
  alanine dehydrogenase (ala, K19244)

[History]
  EC 1.4.1.1 created 1961

[References]
  O'CONNOR RJ and HALVORSON H. The substrate specificity of L-alanine dehydrogenase. Biochim Biophys Acta 48:47-55 (1961) PMID:13730044
  PIERARD A and WIAME JM. [Properties of L(d)-alanine dehydrogenase.] Biochim Biophys Acta 37:490-502 (1960) PMID:14432812
  YOSHIDA A and FREESE E. ENZYMATIC PROPERTIES OF ALANINE DEHYDROGENASE OF BACILLUS SUBTILIS. Biochim Biophys Acta 96:248-62 (1965) PMID:14298830
